Organism: Geobacillus sp. (strain WCH70)

Sub-pathway: malonyl-CoA from acetyl-CoA
Step 1 of 1: Acetyl-coenzyme A carboxylase carboxyl transferase subunit alpha, gene accA (GWCH70_2687), UniProt C5D664, EC 2.1.3.15
  N(6)-carboxybiotinyl-L-lysyl-[protein] + acetyl-CoA = N(6)-biotinyl-L-lysyl-[protein] + malonyl-CoA [RHEA:54728]
  Location: Cytoplasm
  Evidence for the pathway: by sequence model
Step 1 of 1: Acetyl-coenzyme A carboxylase carboxyl transferase subunit beta, gene accD (GWCH70_2688), UniProt C5D665, EC 2.1.3.15
  N(6)-carboxybiotinyl-L-lysyl-[protein] + acetyl-CoA = N(6)-biotinyl-L-lysyl-[protein] + malonyl-CoA [RHEA:54728]
  Cofactors: Zn(2+)
  Location: Cytoplasm
  Evidence for the pathway: by sequence model

Pathway: malonyl-CoA biosynthesis (lipid metabolism) in Geobacillus sp. (strain WCH70).
